3-carene biosynthesis

Organisms with evidence: Salvia stenophylla
Source: PlantCyc 17.0

Steps:
1. geranyl pyrophosphate => (+)-3-carene + pyrophosphate (EC 4.2.3.107; RXN-8565)
   enzyme: 3-carene synthase [Picea abies], encoded by TPS-Car; evidence: PMID 12602896. Note: A cDNA clone was isolated from young developing shoots and foliage of Norway spruce (Picea abies L. Karst). The cDNA cloned and expressed into E. coli where it was tested for its terpene synthase activity in the presence of geranyl pyrophosphate, (2E,6E)-farnesyl pyrophosphate and geranylgeranyl pyrophosphate. Of the three tested substrates, only geranyl pyrophosphate amounted any detectable product: (+)-3-carene (77.7%), terpinolene (11%), sabinene (5%), β-myrcene (3%), γ-terpinene (1%), (-)-α-pinene (0.9%), (-)-β-phellandrene (0.7%), α-terpinene (0.6%), (4S)-limonene (0.4%).
   enzyme: 3-carene synthase [Salvia stenophylla], encoded by cs; evidence: PMID 12591260. Note: A cDNA clone was isolated from peltate glandular trichomes of Salvia stenophylla. The cDNA was recombinantly expressed in E.coli, followed by purification and characterization. The cDNA encoded a gene that shares identity with monoterpene synthases. The enzyme catalyzed the conversion of geranyl diphosphate to (+)-3-carene along with lesser amounts of (+)-(4R)-limonene, β-myrcene, 4-carene and (+)-β-phellandrene. The enzyme reaction is independent of metal cation requirement.
   enzyme: 3-carene synthase [Picea abies], encoded by TPS-Lin; evidence: PMID 15310829. Note: A cDNA clone was isolated from the shoots of Norway spruce (Picea abies L. Karst) seedlings. The cDNA cloned and expressed into E. coli where it was tested for its terpene synthase activity in the presence of geranyl pyrophosphate, (2E,6E)-farnesyl pyrophosphate and geranylgeranyl pyrophosphate. In the presence of geranyl pyrophosphate, the enzyme predominantly catalyzed the formation (-)-linalool (96.6%), a small amount of (+)-linalool (1.6%) and trace amounts of (E)-β-ocimene (1.0%), β-myrcene (0.2%), (+)-3-carene (0.2%), and terpinolene (0.1%).

Genes (3): TPS-Car, cs, TPS-Lin

Identifier: PWY-6451
Pathway class: Monoterpenoid Biosynthesis
Expected taxonomic range: Viridiplantae
References: PMID 12591260, 10441373, 11027716, 1595887

Summary:
The Carane structural family of monoterpenes includes the unique (+)-3-carene with a bicyclic skeleton, this unusual monoterpene olefin and is a major constituent of the turpentine of several Coniferales [PMID 10441373]. It is also found in trichomes of members of the Lamiaceae which has derivative monoterpenes from the carene precursor [PMID 11027716]. The abundant peltate glandular trichomes on Salvia stenophylla are storehouses of terpenoids [PMID 1595887]. The volatile oil extracted from this plant has 3 main terpenoid components; the monoterpene, (+)-3-carene (22%), the sesquiterpenoid α-bisabolol (44%) and the diterpenol manool (25%). The enzyme responsible for the production of (+)-3-carene was cloned and characterized. The main product is (+)-3-carene (73%) and to a lesser extent, 4-carene, (+)-(4R)-limonene, β-myrcene and (+)-β-phellandrene. This single enzyme appears to be responsible for the production of all the monoterpenes in Salvia stenophylla essential oil [PMID 12591260]. The composition of the monoterpenes remained the same, in young, mature and old leaves [PMID 11027716]. This pathway has been curated as distinct one from the oleoresin monoterpene volatiles biosynthesis pathway of conifers as the product here is formed as a component of essential oil, and not a resin.
